Reaction: L-Kynurenine + Human serum albumin <-> HSA-Kynurenine-Complex (SABIO-RK)

Homo sapiens: enzyme. Source: L-kynurenine: A fluorescent probe of serum albumins (PMID 4675903).
  - L-Kynurenine + Human serum albumin => HSA-Kynurenine-Complex